MNXR135038: 1,3-beta-D-Glucan glucanohydrolase

Reaction: D-glucose (MNXM1364061) = H2O (WATER)
Not balanced or not checked.
Compounds:
- D-glucose (MNXM1364061; chebi:4167), C6H12O6, charge 0, SMILES OC[C@H]1OC(O)[C@H](O)[C@@H](O)[C@@H]1O
- H2O (WATER; mnx:WATER), H2O, charge 0, SMILES [H]O[H]
EC numbers: 3.2.1.3 (glucan 1,4-alpha-glucosidase); 3.2.1.39 (glucan endo-1,3-beta-D-glucosidase); 3.2.1.59 (glucan endo-1,3-alpha-glucosidase); 3.2.1.74 (glucan 1,4-beta-glucosidase); 3.2.1.84 (glucan 1,3-alpha-glucosidase)

The same reaction in each source database:
- ModelSEED rxn05807 (1,3-beta-D-Glucan glucanohydrolase; 1,3-beta-Glucan glucohydrolase; R00308): H2O = D-Glucose
